L-valine biosynthesis in Streptococcus thermophilus (strain CNRZ 1066)

Class: Amino-acid biosynthesis

Sub-pathway: L-valine from pyruvate
Step 2 of 4: Ketol-acid reductoisomerase (NADP(+)), gene ilvC (str1871), UniProt Q5LXV0, EC 1.1.1.86
  (2R)-2,3-dihydroxy-3-methylbutanoate + NADP(+) = (2S)-2-acetolactate + NADPH + H(+) [RHEA:22068]
  (2R,3R)-2,3-dihydroxy-3-methylpentanoate + NADP(+) = (S)-2-ethyl-2-hydroxy-3-oxobutanoate + NADPH + H(+) [RHEA:13493]
  Cofactors: Mg(2+)
  Evidence for the pathway: by sequence model
Step 3 of 4: Dihydroxy-acid dehydratase, gene ilvD (str1604), UniProt Q5LYH1, EC 4.2.1.9
  (2R)-2,3-dihydroxy-3-methylbutanoate => 3-methyl-2-oxobutanoate + H2O [RHEA:24809]
  (2R,3R)-2,3-dihydroxy-3-methylpentanoate => (S)-3-methyl-2-oxopentanoate + H2O [RHEA:27694]
  Cofactors: [2Fe-2S] cluster, Mg(2+)
  Evidence for the pathway: by sequence model
